Causal activity model. Organism: Danio rerio.

Other statements:
- tjp1a (located in cell-cell junction) [PMID 38621205]
- tjp1a (located in tight junction) [PMID 38621205]

Gene products: tjp1a

Model: tjp1a Drer located in cell junction